OA-6129 B1 (cpd17507) in ModelSEED biochemistry

formula C20H30N3O8S, charge -1; SMILES C[C@H](O)[C@@H]1C(=O)N2C(C(=O)[O-])=C(SCCNC(=O)CCNC(=O)[C@H](O)C(C)(C)CO)C[C@H]12; InChIKey HNLNYXRYILRJHY-VAECKANCSA-M

KEGG C17373

Formed in:
- OA-6129 B2 <=> OA-6129 B1 (rxn40480)
- Adenosine 3-5-bisphosphate + H+ + OA-6129 C => 3-phosphoadenylylsulfate + OA-6129 B1 (rxn40481)